EC 3.2.1.84: glucan 1,3-alpha-glucosidase (BRENDA)
Reaction: Hydrolysis of terminal (1->3)-alpha-D-glucosidic links in (1->3)-alpha-D-glucans
Class: glucan 1,3-alpha-glucosidase
KEGG pathways: Biosynthesis of secondary metabolites; Galactose metabolism; Starch and sucrose metabolism
MetaCyc pathways: sucrose degradation III (sucrose invertase); sucrose degradation V (sucrose alpha-glucosidase)

Protein:
- Amorphotheca resinae, Trichoderma sp., Aspergillus nidulans, Vigna radiata, Paenibacillus sp., Paenibacillus sp. RM1, Paenibacillus curdlanolyticus, Paenibacillus curdlanolyticus MP-1, Trichoderma harzianum, Trichoderma harzianum CCM F-340 [Tsunoda 1978, Tsunoda 1977, Zonneveld 1972, Molyneux 1986, Shimotsuura 2008, Pleszczynska 2008, Wiater 2013]
- rich in alpha-(1-3)-glucans; Trichoderma harzianum, Trichoderma harzianum F-340 [Wiater 2008]
- sequence was found to be identical to previously published data; Trichoderma harzianum, Trichoderma harzianum CECT2413 [Ait-Lahsen 2001]
- AN7349-2 (Q96VT3); Aspergillus nidulans [Wei 2001]
- malA (Q4J9M3); Sulfolobus acidocaldarius, Sulfolobus acidocaldarius DSM 639 [Choi 2013]

Natural substrates and products:
- lytic and antifungal activity against fungal plant panthogens; Trichoderma harzianum, Trichoderma harzianum CECT2413 [Ait-Lahsen 2001]
- the enzyme preferentially catalyzes the hydrolysis of various streptococcal mutans and fungal alpha-(1->3)-glucans; Trichoderma harzianum, Trichoderma harzianum CCM F-340 [Wiater 2013]
- alpha-1,3-mutan + H2O -> alpha-D-glucose (involved in cell wall synthesis and sexual development); Aspergillus nidulans [Wei 2001]
- mutan -> glucan (degradation of Streptococcus mutans biofilms only with structural integrity of the N-terminal Mutan-binding-domain and the C-terminal Mutanase-activity-domain separated by a characteristic sequence of proline and threonine repeats); Paenibacillus sp., Paenibacillus sp. RM1 [Shimotsuura 2008]

Substrates and products:
- alpha-(1,3)-endo-glucanase activity with lyophilized Laetiporus sulphureus cell walls prepared from fruiting bodies, also glucans are isolated from fruiting bodies of Pleurotus precoce, Pleurotus djamor, Pleurotus citrinopileatus, Pleurotus eryngii, Piptoporus betulinus, Laetiporus sulphureus and Hericium erinaceus, and from mycelia of Aspergillus fumigatus CCM F-614, Aspergillus wentii CIM 449, and Aspergillus nidulans DIM AN1, and with dextranase-pretreated mutan synthesized from sucrose using cell-free glucosyltransferases of Streptococci, substrate specificity, overview; Trichoderma harzianum, Trichoderma harzianum CCM F-340 [Wiater 2013]
- no activity with beta-glucan or alpha-1,4 or alpha-1,6 linked glucose chains; Trichoderma harzianum, Trichoderma harzianum CECT2413 [Ait-Lahsen 2001]
- alpha-1,3-glucan + H2O -> alpha-D-glucose; Aspergillus nidulans, Trichoderma harzianum, Trichoderma harzianum CECT2413, Trichoderma harzianum F-340, Paenibacillus curdlanolyticus, Paenibacillus curdlanolyticus MP-1 [Wei 2001, Ait-Lahsen 2001, Wiater 2008, Pleszczynska 2008]
- alpha-1,3-glucans + H2O -> alpha-D-glucose (exo-wise hydrolysis from non-reducing ends); Amorphotheca resinae [Tsunoda 1978]
- alpha-1,3-mutan + H2O -> alpha-D-glucose; Aspergillus nidulans, Trichoderma harzianum, Trichoderma harzianum CECT2413 [Wei 2001, Ait-Lahsen 2001]
- beta-glucan:chitin + H2O -> ? (different activities with substrates from cell walls of different microorganisms); Trichoderma harzianum, Trichoderma harzianum CECT2413 [Ait-Lahsen 2001]
- mutan -> glucan (product: low-molecular-weight); Paenibacillus sp., Paenibacillus sp. RM1 [Shimotsuura 2008]
- nigerose + H2O -> alpha-D-glucose + D-glucose (i.e. alpha-D-Glc-(1->3)-D-Glc. The multifunctional enzyme also catalyzes the hydrolysis of terminal alpha-1,4-linked, alpha-1,2-linked and alpha-1,6-linked glucose residues (EC 3.2.1.20/kojibiose/EC 3.2.1.10 hydrolase)); Sulfolobus acidocaldarius, Sulfolobus acidocaldarius DSM 639 [Choi 2013]
- pseudonigeran + H2O -> alpha-D-glucose; Amorphotheca resinae, Trichoderma sp. [Tsunoda 1978, Tsunoda 1977]
- sucrose + H2O -> D-glucose + D-fructose; Trichoderma harzianum, Trichoderma harzianum F-340 [Wiater 2008]

Metals and ions:
- no or poor effects by Ba2+, K+, and Fe2+; Trichoderma harzianum [Wiater 2013]
- Mg2+ (activates slightly); Trichoderma harzianum [Wiater 2013]
- Na+ (activates slightly); Trichoderma harzianum [Wiater 2013]

Activators (+):
- alpha-1,3-glucan (streptococcal mutan, induction); Trichoderma harzianum [Wiater 2008]
- cell wall material from fruiting bodies of Laetiporus sulphureus (induction); Trichoderma harzianum [Wiater 2008]

Inhibitors (-):
- 6-epicastanospermine poor inhibitor; Vigna radiata [Molyneux 1986]
- Ag+; Amorphotheca resinae [Tsunoda 1978]
- Ca2+ (moderate inhibition at 1 mM); Trichoderma harzianum [Wiater 2013]
- Co2+ (moderate inhibition at 1 mM); Trichoderma harzianum [Wiater 2013]
- Cu2+ (moderate inhibition at 1 mM); Trichoderma harzianum [Wiater 2013]
- Fe2+; Amorphotheca resinae [Tsunoda 1978]
- Fe3+; Amorphotheca resinae [Tsunoda 1978]
- Fe3+ (moderate inhibition at 1 mM); Trichoderma harzianum [Wiater 2013]
- Hg2+; Amorphotheca resinae [Tsunoda 1978]
- Hg2+ (complete inhibition at 1 mM); Trichoderma harzianum [Wiater 2013]
- Mn2+ (moderate inhibition at 1 mM); Trichoderma harzianum [Wiater 2013]
- Sn2+ (moderate inhibition at 1 mM); Trichoderma harzianum [Wiater 2013]
- Zn2+ (moderate inhibition at 1 mM); Trichoderma harzianum [Wiater 2013]

KM:
- Km is 0.73 mg/ml with lyophilized Laetiporus sulphureus cell walls, pH 5.5, 45°C; Trichoderma harzianum [Wiater 2013]
- 13 mM for pseudonigeran; Amorphotheca resinae [Tsunoda 1978]
- 7.1 mM for pseudonigeran; Trichoderma sp. [Tsunoda 1977]

Specific activity:
- medium supplementation with more than 0.4% cell wall preparation results in lower specific activity; Trichoderma harzianum [Wiater 2008]
- the specific activity for degradation of Streptococcus mutans biofilms is 1.4 micromol/ml after incubation at 35°C at pH 6.0 for 3 min, degradation of Streptococcus mutans biofilms only with structural integrity of the N-terminal Mutan-binding-domain and the C-terminal Mutanase-activity-domain separated by a characteristic sequence of proline and threonine repeats; Paenibacillus sp. [Shimotsuura 2008]
- 0.178 µmol/min/mg (after incubation for 1 h at 45°C, medium supplementation with 2.0% cell wall preparation of Laetiporus sulphureus); Trichoderma harzianum [Wiater 2008]
- 1.72 µmol/min/mg (after incubation for 1 h at 45°C, medium supplementation with 0.4% cell wall preparation of Laetiporus sulphureus); Trichoderma harzianum [Wiater 2008]
- 11 µmol/min/mg; Trichoderma sp. [Tsunoda 1977]
- 115.6 µmol/min/mg (purified enzyme with lyophilized Laetiporus sulphureus cell walls, pH 5.5, 45°C); Trichoderma harzianum [Wiater 2013]
- 5.6 µmol/min/mg (incubation at 35°C for 10 min, stop reaction by adding 0.4 ml of dinitrosalicylic acid solution, N-terminal domain with mutan-binding activity, C-terminal domain with mutanase activity and only low mutan-binding activity); Paenibacillus sp. [Shimotsuura 2008]

Expression:
- up-regulated (the transcription level of malA is increased 3fold upon the addition of maltose or starch to the medium); Sulfolobus acidocaldarius [Choi 2013]

Localisation:
- extracellular; Amorphotheca resinae, Trichoderma harzianum, Paenibacillus sp., Paenibacillus curdlanolyticus [Tsunoda 1978, Ait-Lahsen 2001, Shimotsuura 2008, Wiater 2008, Pleszczynska 2008, Wiater 2013]
- intracellular; Sulfolobus acidocaldarius [Choi 2013]

Source tissue:
- cell culture; Amorphotheca resinae [Tsunoda 1978]
- culture condition:maltose-grown cell (the transcription level of malA is increased 3fold upon the addition of maltose or starch to the medium. The alpha-glucosidase activity for maltose as a substrate in cell extracts is 11fold higher during growth in YT medium (Brocks mineral salts, 0.1% (w/v) tryptone, and 0.005% (w/v) yeast extract) containing maltose, than during growth on other sugars); Sulfolobus acidocaldarius [Choi 2013]
- culture condition:starch-grown cell (the transcription level of malA is increased 3fold upon the addition of maltose or starch to the medium. The alpha-glucosidase activity for maltose as a substrate in cell extracts is 10fold higher during growth in YT medium (Brocks mineral salts, 0.1% (w/v) tryptone, and 0.005% (w/v) yeast extract) containing starch, than during growth on other sugars); Sulfolobus acidocaldarius [Choi 2013]
- culture medium; Amorphotheca resinae [Tsunoda 1978]
- mycelium; Trichoderma harzianum [Wiater 2013]

Subunits:
- x * 67000, SDS-PAGE; Trichoderma harzianum [Wiater 2013]
- dodecamer (12 * 72000, SDS-PAGE); Sulfolobus acidocaldarius [Choi 2013]
- dodecamer (12 * 73000, calculated from sequence); Sulfolobus acidocaldarius [Choi 2013]
- monomer (equal molecular weight determined with SDS-PAGE (72000 Da) and gel filtration (67000 Da)); Trichoderma harzianum [Ait-Lahsen 2001]

Molecular weight:
- 135000 Da (by MALDI-TOF mass spectrometry); Paenibacillus sp. [Shimotsuura 2008]
- 36000 Da (gel filtration); Aspergillus nidulans [Zonneveld 1972]
- 47000 Da (gel filtration); Trichoderma sp. [Tsunoda 1977]
- 48000 Da (calculated from amino acid sequence); Aspergillus nidulans [Wei 2001]
- 63800 Da (calculated from amino acid sequence); Trichoderma harzianum [Ait-Lahsen 2001]
- 67000 Da (gel filtration); Trichoderma harzianum [Ait-Lahsen 2001]
- 67000 Da (x * 67000, SDS-PAGE); Trichoderma harzianum [Wiater 2013]
- 72000 Da (12 * 72000, SDS-PAGE); Sulfolobus acidocaldarius [Choi 2013]
- 72000 Da (SDS-PAGE); Trichoderma harzianum [Ait-Lahsen 2001]
- 73000 Da (12 * 73000, calculated from sequence); Sulfolobus acidocaldarius [Choi 2013]
- 88000 Da (gel filtration, SDS-PAGE); Amorphotheca resinae [Tsunoda 1978]
- 914000 Da (gel filtration); Sulfolobus acidocaldarius [Choi 2013]

pH optimum:
- 4; Paenibacillus sp. [Shimotsuura 2008]
- 4.5; Amorphotheca resinae, Trichoderma sp. [Tsunoda 1978, Tsunoda 1977]
- 5.5; Aspergillus nidulans, Trichoderma harzianum [Zonneveld 1972, Ait-Lahsen 2001, Wiater 2013]

pH range:
- 3-8; Aspergillus nidulans [Zonneveld 1972]
- 4-7 (80% of residual activity in comparison to the activity at ph 4.0); Paenibacillus sp. [Shimotsuura 2008]

Temperature optimum:
- 35 °C; Paenibacillus sp. [Shimotsuura 2008]
- 45 °C; Trichoderma harzianum [Wiater 2008, Wiater 2013]
- 47 °C; Amorphotheca resinae [Tsunoda 1978]
- 50 °C; Aspergillus nidulans [Zonneveld 1972]
- 55 °C; Trichoderma sp., Trichoderma harzianum [Tsunoda 1977, Ait-Lahsen 2001]

Temperature range:
- 30-60 °C; Aspergillus nidulans [Zonneveld 1972]

pI:
- 4.9 (calculated from amino acid sequence); Aspergillus nidulans [Wei 2001]
- 5.9 (calculated from sequence); Sulfolobus acidocaldarius [Choi 2013]
- 7.1 (isoelectric focusing); Trichoderma harzianum [Ait-Lahsen 2001, Wiater 2013]
- 7.5 (basic chromatofocusing); Trichoderma harzianum [Ait-Lahsen 2001]

pH stability:
- 3.5-6 (at 30°C); Trichoderma sp. [Tsunoda 1977]
- 3.5-7 (at 4°C); Amorphotheca resinae, Trichoderma sp. [Tsunoda 1978, Tsunoda 1977]
- 4-7 (at 30°C); Amorphotheca resinae [Tsunoda 1978]
- 4.5-6 (purified enzyme, 45°C, 1 h, stable at); Trichoderma harzianum [Wiater 2013]

Thermal stability:
- 100 °C (half-life: 10.6 h); Sulfolobus acidocaldarius [Choi 2013]
- 105 °C (half-life: 1.8 h); Sulfolobus acidocaldarius [Choi 2013]
- 38 °C (at pH 7.0); Amorphotheca resinae [Tsunoda 1978]
- 43 °C (up to at pH 3.5); Amorphotheca resinae [Tsunoda 1978]
- 45 °C (purified enzyme, pH 5.5, 1 h, stable); Trichoderma harzianum [Wiater 2013]
- 45 °C (stable for 12 h); Trichoderma harzianum [Wiater 2008]
- 47 °C (up to at pH 4.5); Amorphotheca resinae [Tsunoda 1978]
- 50 °C (up to); Trichoderma sp. [Tsunoda 1977]
- 60 °C (above unstable, stable for 10 min); Paenibacillus sp. [Shimotsuura 2008]
- 95 °C (half-life: 33.8 h); Sulfolobus acidocaldarius [Choi 2013]

Stability:
- alpha-1,3-glucan stabilizes the enzyme; Trichoderma harzianum [Ait-Lahsen 2001]

Storage:
- -20°C, 100 mM acetate buffer, pH 5.5; Trichoderma harzianum [Ait-Lahsen 2001]
- 45°C, 12 h; Trichoderma harzianum [Wiater 2008]
- 4°C, stored for at least 6 months without any loss of activity; Sulfolobus acidocaldarius [Choi 2013]
- below 60°C, 10 min; Paenibacillus sp. [Shimotsuura 2008]

Cloning:
- construction of a cDNA library; Aspergillus nidulans [Wei 2001]
- expressed in Sulfolobus acidocaldarius. Attempts to obtain soluble enzyme from Escherichia coli strains are unsuccessful; Sulfolobus acidocaldarius [Choi 2013]
- recombinant proteins in E. coli strains NV522 an B221; Paenibacillus sp. [Shimotsuura 2008]

Purification:
- 2-fold purification and 98% residual enzyme activity after precipitation with propanol, around 2-fold purification and 77% enzyme recovery after salting out with ammonium sulfate at 50% saturation, 10-fold concentrated preparation of the enzyme with a yield of 98% after ultrafiltration, mutanase recovery of 97% after lyophilization and concentration of the culture broth in a vacuum evaporator; Paenibacillus curdlanolyticus [Pleszczynska 2008]
- by chromatographic procedures; Paenibacillus sp. [Shimotsuura 2008]
- native extracellular enzyme 18.4fold by ultrafiltration, anion exchange and hydrophobic interaction chromatography, and chromatofocusing to homogeneity; Trichoderma harzianum [Wiater 2013]
- yield of 56.3% of alkali-soluble and water-insoluble D-glucan; Trichoderma harzianum [Wiater 2008]

Application:
- biotechnology (transgenic plants might have improved resistance to fungal pathogens); Trichoderma harzianum [Ait-Lahsen 2001]
- medicine (degradation of Streptococcus mutans biofilms, treatment of dental caries); Paenibacillus sp. [Shimotsuura 2008]
- medicine (removal of oral biofilms; possible active ingredients in chewing gum, mouthwash, dental gel, toothpaste); Trichoderma harzianum [Wiater 2008]

Names used:
- alpha-(1->3)-glucanase; Trichoderma harzianum [Wiater 2013]
- MalA; Sulfolobus acidocaldarius [Choi 2013]
- mutanase; Aspergillus nidulans, Paenibacillus sp., Trichoderma harzianum, Paenibacillus curdlanolyticus [Wei 2001, Shimotsuura 2008, Wiater 2008, Pleszczynska 2008, Wiater 2013]
- Mutanase RM1; Paenibacillus sp. [Shimotsuura 2008]
- Saci1160 (locus name); Sulfolobus acidocaldarius [Choi 2013]

Organism:
- mung bean; Vigna radiata [Molyneux 1986]

References:
[Tsunoda 1978] Tsunoda, A.; Sakano, Y.; Kobayashi, T. Purification and properties of an exo-alpha-1,3-glucanase from Cladosporium resinae (1978), Agric. Biol. Chem., 42, 1045-1053.
[Tsunoda 1977] Tsunoda, A.; Nagaki, T.; Sakano, Y.; Kobayashi, T. Purification and properties of an exo-alpha-1,3-glucanase from Trichoderma viride (1977), Agric. Biol. Chem., 41, 939-943.
[Zonneveld 1972] Zonneveld, B.J.M. A new type of enzyme, and exo-splitting alpha-1,3 glucanase from non-induced cultures of Aspergillus nidulans (1972), Biochim. Biophys. Acta, 258, 541-547.
[Molyneux 1986] Molyneux, R.J.; Roitman, J.N.; Dunnheim, G.; Szumilo, T.; Elbein, A.D. 6-Epicastanospermin, a novel indolizidine alkaloid that inhibits alpha-glucosidase (1986), Arch. Biochem. Biophys., 251, 450-457.
[Wei 2001] Wei, H.; Scherer, M.; Singh, A.; Liese, R.; Fischer, R. Aspergillus nidulans alpha-1,3 glucanase (mutanase), mutA, is expressed during sexual development and mobilizes mutan (2001), Fungal Genet. Biol., 34, 217-227.
[Ait-Lahsen 2001] Ait-Lahsen, H.; Soler, A.; Rey, M.; de La Cruz, J.; Monte, E.; Llobell, A. An antifungal exo-alpha-1,3-glucanase (AGN13.1) from the biocontrol fungus Trichoderma harzianum (2001), Appl. Environ. Microbiol., 67, 5833-5839.
[Shimotsuura 2008] Shimotsuura, I.; Kigawa, H.; Ohdera, M.; Kuramitsu, H.K.; Nakashima, S. Biochemical and Molecular Characterization of a Novel Type of Mutanase from Paenibacillus sp. Strain RM: Identificatiion of its Mutan-Binding Domain, Essential for Degradation of Streptococcus mutans Biofilms (2008), Appl. Environ. Microbiol., 74, 2759-2765.
[Wiater 2008] Wiater, A.; Szczodrak, J.; Pleszczynskaa, M. Mutanase Induction in Trichoderma harzianum by Cell Wall of Laetiporus sulphureus and its Application for Mutan Removal from Oral Biofilms (2008), J. Microbiol. Biotechnol., 18, 1335-1341.
[Pleszczynska 2008] Pleszczynska, M.; Wiater, A.; Szczodrak, J. Methods for Obtaining Active Mutanase Preparations from Paenibacillus curdlanolyticus (2008), Prep. Biochem. Biotechnol., 38, 389-396.
[Choi 2013] Choi, K.H.; Hwang, S.; Cha, J. Identification and characterization of MalA in the maltose/maltodextrin operon of Sulfolobus acidocaldarius DSM639 (2013), J. Bacteriol., 195, 1789-1799.
[Wiater 2013] Wiater, A.; Pleszczynska, M.; Rogalski, J.; Szajnecka, L.; Szczodrak, J. Purification and properties of an alpha-(1->3)-glucanase (EC 3.2.1.84) from Trichoderma harzianum and its use for reduction of artificial dental plaque accumulation (2013), Acta Biochim. Pol., 60, 123-128.